# reticulocalbin-2
KEGG ortholog K23899
Symbol: RCN2

[Genes in model organisms]
Homo sapiens (human): RCN2
Drosophila melanogaster (fruit fly): CG31650
Caenorhabditis elegans (nematode): calu-2
Rattus norvegicus (rat): Rcn2
